Compound: Streptomycin 6-phosphate
KEGG compound C01138

Properties
Formula: C21H40N7O15P
Exact mass: 661.2320
Mol weight: 661.55

Reactions
ATP + Streptomycin <=> ADP + Streptomycin 6-phosphate (R02225, EC 2.7.1.72)
Streptomycin 6-phosphate + H2O <=> Streptomycin + Orthophosphate (R02228, EC 3.1.3.39)
Streptomycin 6-phosphate + NADH + H+ <=> Dihydrostreptomycin 6-phosphate + NAD+ (R05515)

Pathways
Streptomycin biosynthesis (map00521)
Metabolic pathways (map01100)
Biosynthesis of secondary metabolites (map01110)

Cross-references
PubChem: 4369
ChEBI: 16479
J-GLOBAL: J541.201C
